ecdysteroid metabolism (arthropods)

Organisms with evidence: Bombyx mori, Drosophila melanogaster, Spodoptera littoralis
Source: MetaCyc
The source copy stores no step order; order and directions below are inferred from shared metabolites.

Identifier: PWY-7321
Pathway class: Metabolite Activation; Metabolite Inactivation; Metabolic Clusters
Expected taxonomic range: Arthropoda

Reaction steps:
1. an ecdysteroid 22-phosphate + H2O => an ecdysteroid + phosphate (EC 3.1.3.-; RXN-14734)
   enzyme: ecdysteroid-phosphate phosphatase [Bombyx mori], encoded by LOC692444 (Q7YTB0); located in cytosol
   follows step 2
2. an ecdysteroid + ATP => an ecdysteroid 22-phosphate + ADP + H+ (EC 2.7.1.-; RXN-14733)
   enzyme: ecdysteroid 22-kinase [Bombyx mori], encoded by eck (Q0PCR8); located in cytosol
3. ecdysone + oxygen => 3-dehydroecdysone + hydrogen peroxide (EC 1.1.3.16; ECDYSONE-OXIDASE-RXN)
   enzyme: ecdysone oxidase [Drosophila melanogaster], encoded by Eo (CG9504)
   enzyme: ecdysone oxidase [Spodoptera littoralis], encoded by AY035785 (Q95NZ0)
   enzyme: ecdysone oxidase [Bombyx mori], encoded by EO (H6AGY0)
4. 3-dehydroecdysone + NADPH + H+ => 3-epiecdysone + NADP+ (EC 1.1.1.-; RXN-14743)
   enzyme: 3-dehydroecdysone-3α-reductase [Spodoptera littoralis], encoded by AF255341 (Q9NBB5)
   enzyme: 3-dehydroecdysone-3α-reductase [Bombyx mori], encoded by LOC100862709 (H6AGY1)
5. 20-hydroxyecdysone + 3 reduced [NADPH-hemoprotein reductase] + 3 oxygen => 20-hydroxyecdysonate + 3 oxidized [NADPH-hemoprotein reductase] + 4 H2O + H+ (EC 1.14.14.-; RXN-14736)
   enzyme: 20-hydroxyecdysone 26-hydroxylase [Drosophila melanogaster], encoded by Cyp18a1 (CG6816)

Genes (8): LOC692444, eck, Eo, AY035785, EO, AF255341, LOC100862709, Cyp18a1
